Activate, phospholipase
Key event 1383, AOP-Wiki

Level of organisation: Molecular
Downstream events: Decrease, surfactant

Part of:
- Gastric ulcer formation (AOP 217, as key event)
- Helicobacter pylori to gastric ulcer (AOP 229, as key event)